iIS312_Trypomastigote: Biomass and maintenance functions
Organism: Trypanosoma cruzi Dm28c
2 reactions.

reaction | equation | compartment | EC | gene rule | PMID
BIOMASS_t_cruzi | 1.241 3-Phospho-D-glycerate + 2.097 Acetyl-CoA + 1.236 2-Oxoglutarate + 0.4281 L-Alanine + 0.2557 L-Arginine + 0.0932 L-Asparagine + 0.1728 L-Aspartate + 35.115 ATP C10H12N5O13P3 + 0.0672 L-Cysteine + 0.397 D-Erythrose 4-phosphate + 0.0565 Ergosterol + 0.428 Glyceraldehyde 3-phosphate + 0.712 Beta D glucose 6 phosphate C6H11O9P + 0.1458 L-Glutamine + 0.2134 L-Glutamate + 0.2297 Glycine + 0.1023 GMP + 33.475 H2O + 0.096 L-Histidine + 0.106 L-Isoleucine + 0.3271 L-Leucine + 0.1184 L-Lysine + 0.0804 L-Methionine + 3.015 NAD+ + 14.405 NADPH + 8.066 Ammonium + 1.785 Oxaloacetate + 0.642 Phosphoenolpyruvate + 0.1049 L-Phenylalanine + 0.2059 L-Proline + 2.994 Pyruvate + 0.445 Alpha-D-Ribose 5-phosphate + 0.3193 L-Serine + 0.2134 L-Threonine + 0.0593 UMP + 0.255 L-Valine => 35.115 ADP C10H12N5O10P2 + 2.852 CO2 + 2.097 CoA + 33.475 H+ + 3.015 NADH + 14.405 NADP+ + 33.475 Phosphate | cytosol | - | - | -
BIOMASS_trypo | 1.241 3-Phospho-D-glycerate + 2.097 Acetyl-CoA + 1.236 2-Oxoglutarate + 0.4281 L-Alanine + 0.2557 L-Arginine + 0.0932 L-Asparagine + 0.1728 L-Aspartate + 35.115 ATP C10H12N5O13P3 + 0.0672 L-Cysteine + 0.0565 Ergosterol + 0.712 Beta D glucose 6 phosphate C6H11O9P + 0.1458 L-Glutamine + 0.2134 L-Glutamate + 0.2297 Glycine + 32.205 H2O + 0.096 L-Histidine + 0.106 L-Isoleucine + 0.3271 L-Leucine + 0.1184 L-Lysine + 0.0804 L-Methionine + 3.015 NAD+ + 13.135 NADPH + 8.066 Ammonium + 1.785 Oxaloacetate + 0.642 Phosphoenolpyruvate + 0.1049 L-Phenylalanine + 0.2059 L-Proline + 2.994 Pyruvate + 0.3193 L-Serine + 0.2134 L-Threonine + 0.255 L-Valine => 35.115 ADP C10H12N5O10P2 + 2.852 CO2 + 2.097 CoA + 32.205 H+ + 3.015 NADH + 13.135 NADP+ + 33.475 Phosphate | cytosol | - | - | -